Candidate Homo sapiens genes, from OCR of the figure and alias matching: ARX, AR, PDF

Caption: (a) Proposed Pd0/PdII catalytic cycle for aryl fluorination. (b) Challenges associated with Pd-catalyzed cross-coupling. (c) Decomposition pathway observed in the thermal decomposition of L2Pd(Ar)F complexes.
Paper: The Evolution of Pd0/PdII-Catalyzed Aromatic Fluorination. Aaron C. Sather, et al. Acc Chem Res. 2016 Oct 18;49(10):2146-2157. PMC5072418, F1
Pathway figure: Proposed Pd0/PdII catalytic cycle for aryl fluorination
